Regulator: ACSS3
Type: protein
Organism: Homo sapiens
Identifier: Q9H6R3
Protein name: Acyl-CoA synthetase short-chain family member 3, mitochondrial

Targets:
- ACSS3 up-regulates the quantity of acetyl-CoA(4-) (small molecule) by chemical modification. PMID 10843999
- ACSS3 down-regulates the quantity of acetate (small molecule) by chemical modification. PMID 10843999
- ACSS3 down-regulates the quantity of coenzyme A(4-) (small molecule) by chemical modification. PMID 10843999